Curated chemical-gene interactions, Comparative Toxicogenomics Database
Organism: Mus musculus

Effects on cell and tissue processes:
- the compound inhibits the reaction [4-(N-methyl-N-nitrosamino)-1-(3-pyridyl)-1-butanone results in increased DNA methylation], in Lung (PMID 1893372)

Compound: 4-phenylbutyl isothiocyanate (MeSH C081629)
